# Rho GTPase-activating protein 8
KEGG ortholog K20633
Symbol: ARHGAP8, BPGAP1

[Functional classification]
* KEGG Orthology (KO) > Brite Hierarchies > Protein families: genetic information processing > Membrane trafficking
* Membrane trafficking > Others > Rho GTPase associated proteins > Rho GTPase-activating proteins

[Genes in model organisms]
* Homo sapiens (human): ARHGAP8, PRR5-ARHGAP8
* Mus musculus (house mouse): Arhgap8
* Rattus norvegicus (rat): Arhgap8

[Cross-references]
* GO: 0005096

[References]
* Shang X et al. Concerted regulation of cell dynamics by BNIP-2 and Cdc42GAP homology/Sec14p-like, proline-rich, and GTPase-activating protein domains of a novel Rho GTPase-activating protein, BPGAP1. J Biol Chem 278:45903-14 (2003) PMID:12944407
